Glycerophospholipid metabolism in Staphylococcus aureus (strain USA300)

Class: Membrane lipid metabolism

Member: Glycerol-3-phosphate dehydrogenase [NAD(P)+], gene gpsA (SAUSA300_1363), UniProt Q2FGW8, EC 1.1.1.94
  dihydroxyacetone phosphate + NADH + H(+) => sn-glycerol 3-phosphate + NAD(+) [RHEA:11092]
  dihydroxyacetone phosphate + NADPH + H(+) => sn-glycerol 3-phosphate + NADP(+) [RHEA:11096]
  Location: Cytoplasm
  Evidence for the pathway: by sequence model
Member: Heptaprenylglyceryl phosphate synthase, gene pcrB (SAUSA300_1887), UniProt Q2FFI9, EC 2.5.1.n9
  sn-glycerol 1-phosphate + all-trans-heptaprenyl diphosphate = 3-heptaprenyl-sn-glycero-1-phosphate + diphosphate [RHEA:33495]
  Cofactors: Mg(2+)
  Evidence for the pathway: by sequence model
